Type: chemical
Organism: Homo sapiens

Targets:
[this chemical] down-regulates SYK by chemical inhibition. Other

Regulator: R406
Identifier: CID:11984591